A lipid-related gene of Mus musculus (LIPID MAPS Proteome Database).

EC Number: 1.14.14.1
Catalytic Activity: RH + reduced flavoprotein + O(2) = ROH + oxidized flavoprotein + H(2)O.
Cofactor: Name=heme; Xref=ChEBI:CHEBI:30413; Evidence={ECO:0000250};
Function: Cytochromes P450 are a group of heme-thiolate monooxygenases. In liver microsomes, this enzyme is involved in an NADPH-dependent electron transport pathway. It oxidizes a variety of structurally unrelated compounds, including steroids, fatty acids, and xenobiotics.
Induction: P450 can be induced to high levels in liver and other tissues by various foreign compounds, including drugs, pesticides, and carcinogens.
Similarity: Belongs to the cytochrome P450 family. {ECO:0000305}.
Subcellular Location: Endoplasmic reticulum membrane; Peripheral membrane protein. Microsome membrane; Peripheral membrane protein.
KEGG pathways: Chemical carcinogenesis; Linoleic acid metabolism; Retinol metabolism; Steroid hormone biosynthesis
GO function: heme binding (IEA); iron ion binding (IEA)
GO component: endoplasmic reticulum (IEA); membrane (IEA); Faromatase activity (IEA)
Domains: Cytochrome P450; Cytochrome P450, conserved site; Cytochrome P450, E-class, CYP3A; Cytochrome P450, E-class, group II

Name of this entry: Cyp3a25, cytochrome P450, family 3, subfamily a, polypeptide 25 (Mus musculus).